Organism: Escherichia coli
Category: Metabolite Pathway / Metabolic

Description:
Guanosine can be converted into guanine through a phosphate driven guanosine phosphorylase resulting in the release of an alpha-D-ribose 1 phosphate and a guanine. This compound in turn reacts with a PRPP through a guanine phosphoribosyltransferase resulting in the release of a pyrophosphate and a GMP. Guanosine can also react with and ATP driven guanosine kinase resulting in the release of an ADP, s hydrogen ion and a GMP

Reactions:
1. Guanosine + Adenosine triphosphate => Adenosine diphosphate + Hydrogen Ion + Guanosine monophosphate; enzyme: Inosine-guanosine kinase (gsk)
2. Guanosine + Phosphate => Guanine + Ribose 1-phosphate; enzyme: purine nucleoside phosphorylase (deoD)
3. Guanine + Phosphoribosyl pyrophosphate => Guanosine monophosphate + Pyrophosphate; enzyme: xanthine-guanine phosphoribosyltransferase (gpt)

Proteins:
Purine nucleoside phosphorylase deoD-type (deoD, P0ABP8); Xanthine phosphoribosyltransferase (gpt, P0A9M5); Inosine-guanosine kinase (gsk, P0AEW6)

Metabolites:
Adenosine diphosphate; Adenosine triphosphate; Guanine; Guanosine; Guanosine monophosphate; Hydrogen Ion; Phosphate; Phosphoribosyl pyrophosphate; Pyrophosphate; Ribose 1-phosphate

References:
PMID 10879466, PMID 4563984, PMID 7007809, PMID 7721718, PMID 7665468, PMID 9278503, PMID 1714590, PMID 7610040, PMID 6396164, PMID 3886014, PMID 6324103

Pathway: Guanine and Guanosine Salvage (SMP0002086, PW002074)